Organism: Salmonella gallinarum (strain 287/91 / NCTC 13346)

Member: GTP 3',8-cyclase, gene moaA (SG0781), UniProt B5R769, EC 4.1.99.22
  GTP + AH2 + S-adenosyl-L-methionine = (8S)-3',8-cyclo-7,8-dihydroguanosine 5'-triphosphate + 5'-deoxyadenosine + L-methionine + A + H(+) [RHEA:49576]
  Cofactors: [4Fe-4S] cluster
  Evidence for the pathway: by sequence model
Member: Cyclic pyranopterin monophosphate synthase, gene moaC (SG0783), UniProt B5R771, EC 4.6.1.17
  (8S)-3',8-cyclo-7,8-dihydroguanosine 5'-triphosphate = cyclic pyranopterin phosphate + diphosphate [RHEA:49580]
  Function: Catalyzes the conversion of (8S)-3',8-cyclo-7,8-dihydroguanosine 5'-triphosphate to cyclic pyranopterin monophosphate (cPMP).
  Evidence for the pathway: by sequence model

Pathway: molybdopterin biosynthesis (cofactor biosynthesis) in Salmonella gallinarum (strain 287/91 / NCTC 13346).
